Pathway figure: Illustration of the labeling patterns in the hexose units of carbohydrates in the ERM that result from the activity of different pathways after providing 13C1 Glc to the mycorrhizal roots
Paper: Carbon Export from Arbuscular Mycorrhizal Roots Involves the Translocation of Carbohydrate as well as Lipid. Berta Bago, et al. Plant Physiol. 2003 Mar;131(3):1496-1507. PMC166909, Figure 5
Candidate Homo sapiens genes, from OCR of the figure and alias matching: ETV5

Caption: Illustration of the labeling patterns in the hexose units of carbohydrates in the ERM that result from the activity of different pathways after providing 13C1 Glc to the mycorrhizal roots. A, The direct export of carbohydrate from the IRM; Glc uptake in the IRM results in labeling in C1 of carbohydrate in the IRM that is then exported to the ERM. B, Hexose triose cycling: Hexose initially labeled in C1 is broken down to dihydroxyacetone phosphate labeled in the C3 position, this then labels the C3 of glyceraldehyde-3-P through the action of triose phosphate isomerase, subsequently, gluconeogenic flux results in the labeling of C6 of carbohydrates. C, Synthesis of carbohydrates from lipids made in the IRM: The fatty acids (mainly C16) of lipid made in the IRM from 13C1 Glc are labeled in the even-numbered positions, export of this lipid to the ERM followed by β-oxidation produces acetyl-CoA units labeled in C2, the glyoxylate cycle produces malate labeled in C2 and C3, which after decarboxylation labels triose in C2 and C3, this triose labels carbohydrates in C1, C2, C5, and C6. D, The oxidative pentose phosphate pathway operating in cyclic mode: Three hexose molecules are converted to two hexose molecules, three molecules of CO2, and one of triose. The fate of each of the six carbons of hexose is shown. The light and dark shading of C1 and C6 carbons in C is used to emphasize the loss of label from the C1 positions and the retention of label in the C6 positions. This acts to lower the ratio of 13C1:13C6 in carbohydrates.
